Candidate Homo sapiens genes, from OCR of the figure and alias matching: TRAF6, MYD88, CD14, LBP
Candidate Mus musculus genes, from OCR of the figure and alias matching: Traf6, Myd88, Cd14, Lbp

Caption: Endotoxin (LPS) causes inflammation through the activation of NF-κB via TLR-4. LPS is detected by LPS-binding protein (LBP). LBP presents the LPS to cluster of differentiation 14 (CD14). CD14 then allows LPS to bind to TLR-4 and activate the NF-κB signalling pathway leading to increased release of inflammatory cytokines. NF-κB also increases transcription of MLCK, which decreases the transcription of tight junction proteins, causing the gut barrier to weaken and become leaky.
Paper: Asthma and obesity: endotoxin another insult to add to injury?. Nikita Lad, et al. Clin Sci (Lond). 2021 Dec;135(24):2729-2748. PMC8689194, F3
Pathway figure: Endotoxin causes inflammation and leaky gut through activation of NFKB pathways
